Organism: Saccharomyces cerevisiae
Source: UbiBrowser, known E3 ligase substrates

Substrates (1):
- YSH1 (cleavage polyadenylation factor subunit YSH1): PMID 32009536

E3 family: Other
E3 ubiquitin ligase: MPE1 (cleavage polyadenylation factor subunit MPE1)
